Neuronal ferroptosis after intracerebral hemorrhage
Neuronal ferroptosis after intracerebral hemorrhage. Siying Ren, et al. Front Mol Biosci. 2022;9:966478. PMC9388724, F5

p53 modulates ferroptosis in ICH. p53 inhibits SLC7A11 resulting in dysfunction of the cystine/glutamate antiporter (System Xc−) after ICH, leading to decreased synthesis of glutathione (GSH) and activity of glutathione peroxidase 4 (GPX4). p53 could increase Caspase-3 as well as Bax expressions, and decrease Bcl-2 expression conversely. Therefore, P53 plays key roles in SBI caused by ICH. IRN suppressed the p53 expression to anti-ferroptosis via miR-122–5p/p53/SLC7A11 pathway. Ubiquitin-specific protease 11(USP11) stabilized p53 by deubiquitination and p53 targeted Krüppel like factor 2 (KLF2) promoter to repress KLF2 transcription, thereby activating the nuclear factor-kappa B (NF-κB) pathway to anti-ferroptosis. Ferric ammonium citrate (FAC) could be a source of iron to induce iron overload, thus leading to ferroptosis.

Possible Homo sapiens genes, matched automatically to the figure's text: GPX4, USP11, KLF2, SLC7A11, BAX
